Candidate Homo sapiens genes, from OCR of the figure and alias matching: SHH, SUFU, HHAT, PTCH1, MYC, SOX2, NANOG

Caption: Inhibition of components of the Shh Pathway in cancer. Inactive signaling (left) occurs in the absence of Shh ligand wherein PTCH1 inhibits SMO resulting in GLI1 sequestration in the cytoplasm by SUFU. In the presence of Shh (right), PTCH1 suppression of SMO is abrogated resulting in the nuclear accumulation of GLI1 and activation of target genes that promote several oncogenic properties to tumor cells. Inhibition of the Shh pathway is primarily directed at inhibition of SMO and GLI1, with many of these compounds in clinical trials for solid cancers. More recently attempts have been made to inhibit the Shh signaling pathway by using the monoclonal antibody 5E1 or the SHHat inhibitor RU-SKI 43 to inhibit SHH directly. SHHat is an O-acyltransferase that catalyzes the palmitoylation of Shh, which is critical to its function.
Paper: Targeting the Sonic Hedgehog Signaling Pathway: Review of Smoothened and GLI Inhibitors. Tadas K. Rimkus, et al. Cancers (Basel). 2016 Feb;8(2):22. PMC4773745, F1
Pathway figure: Inhibition of components of the Shh Pathway in cancer
